EC 2.7.2.2: carbamate kinase (BRENDA) (part 2 of 2)
Reaction: ATP + Carbamate = ADP + Carbamoyl phosphate

Protein in Mycoplasma hominis: type II strain 07 [Raijman 1973]
Reaction and mechanism in Mycoplasma hominis: ATP + NH3 + hydrogencarbonate = ADP + carbamoyl phosphate + H2O (mechanism) [Raijman 1973]
Natural substrates and products in Mycoplasma hominis: physiological role [Raijman 1973]
Substrates and products in Mycoplasma hominis: ADP + carbamoyl phosphate <=> ATP + NH3 + CO2 [Raijman 1973]; ATP + NH3 + CO2 <=> ADP + carbamoyl phosphate (reaction proceeds more readily in direction of ATP synthesis) [Raijman 1973]; some carbamate kinases also utilize acetate [Raijman 1973]
Cofactors in Mycoplasma hominis: biotin is not involved in reaction system [Raijman 1973]
Metals and ions in Mycoplasma hominis: Bivalent cation (required, Mg2+ is the most commonly used, enzyme from Streptococcus lactis is also fully active with Mn2+ and less so with Fe2+ and Co2+) [Raijman 1973]; Co2+ (bivalent cation required, Mg2+ is the most commonly used, enzyme from Streptococcus lactis is also fully active with Mn2+ and less so with Fe2+ and Co2+) [Raijman 1973]; Fe2+ (bivalent cation required, Mg2+ is the most commonly used, enzyme from Streptococcus lactis is also fully active with Mn2+ and less so with Fe2+ and Co2+) [Raijman 1973]; Mg2+ (bivalent cation required, Mg2+ is the most commonly used, enzyme from Streptococcus lactis is also fully active with Mn2+ and less so with Fe2+ and Co2+) [Raijman 1973]; Mn2+ (bivalent cation required, Mg2+ is the most commonly used, enzyme from Streptococcus lactis is also fully active with Mn2+ and less so with Fe2+ and Co2+) [Raijman 1973]
Specific activity in Mycoplasma hominis: assay for forward and reverse reaction [Raijman 1973]; 3100 µmol/min/mg [Raijman 1973]
Molecular weight in Mycoplasma hominis: 61000 Da (sucrose density gradient technique) [Raijman 1973]
Thermal stability in Mycoplasma hominis: 2-mercaptoethanol protects against heat denaturation [Raijman 1973]
Stability in Mycoplasma hominis: 2-mercaptoethanol protects against heat denaturation [Raijman 1973]; unstable in dilute solutions, even at very low temperatures [Raijman 1973]

Protein in Lactococcus lactis: studied in [Raijman 1973]
Reaction and mechanism in Lactococcus lactis: ATP + NH3 + hydrogencarbonate = ADP + carbamoyl phosphate + H2O (mechanism) [Raijman 1973]
Natural substrates and products in Lactococcus lactis: physiological role [Raijman 1973]
Substrates and products in Lactococcus lactis: ADP + carbamoyl phosphate <=> ATP + NH3 + CO2 [Raijman 1973]; ATP + NH3 + CO2 <=> ADP + carbamoyl phosphate (reaction proceeds more readily in direction of ATP synthesis) [Raijman 1973]; no activity with GTP, ITP, UTP, CTP [Raijman 1973]; some carbamate kinases also utilize acetate [Raijman 1973]
Cofactors in Lactococcus lactis: biotin is not involved in reaction system [Raijman 1973]
Metals and ions in Lactococcus lactis: Bivalent cation (required, Mg2+ is the most commonly used, enzyme from Streptococcus lactis is also fully active with Mn2+ and less so with Fe2+ and Co2+) [Raijman 1973]; Co2+ (bivalent cation required, Mg2+ is the most commonly used, enzyme from Streptococcus lactis is also fully active with Mn2+ and less so with Fe2+ and Co2+) [Raijman 1973]; Fe2+ (bivalent cation required, Mg2+ is the most commonly used, enzyme from Streptococcus lactis is also fully active with Mn2+ and less so with Fe2+ and Co2+) [Raijman 1973]; Mg2+ (bivalent cation required, Mg2+ is the most commonly used, enzyme from Streptococcus lactis is also fully active with Mn2+ and less so with Fe2+ and Co2+) [Raijman 1973]; Mn2+ (bivalent cation required, Mg2+ is the most commonly used, enzyme from Streptococcus lactis is also fully active with Mn2+ and less so with Fe2+ and Co2+) [Raijman 1973]
Specific activity in Lactococcus lactis: assay for forward and reverse reaction [Raijman 1973]; 3100 µmol/min/mg [Raijman 1973]
Stability in Lactococcus lactis: 80% loss of activity on dialysis against 0.04 M Tris, pH 8.5, 4°C, 18 h, Streptococcus lactis enzyme [Raijman 1973]; unstable in dilute solutions, even at very low temperatures [Raijman 1973]

Protein in Pseudomonas aeruginosa: PAO1 [Abdelala 1982]; studied in [Rubio 1995]
Reaction and mechanism in Pseudomonas aeruginosa: ATP + NH3 + hydrogencarbonate = ADP + carbamoyl phosphate + H2O (comparison of carbamate kinases and carbamoyl phosphate synthases) [Rubio 1995]
Substrates and products in Pseudomonas aeruginosa: ADP + carbamoyl phosphate <=> ATP + NH3 + CO2 [Abdelala 1982]; ATP + NH3 + CO2 <=> ADP + carbamoyl phosphate [Abdelala 1982]; activity with acetylphosphate is approximately 5% of that with carbamoyl phosphate as phosphoryl donor [Abdelala 1982]
Metals and ions in Pseudomonas aeruginosa: activity in HEPES buffer is twice that in potassium citrate buffer at pH 6.0 [Abdelala 1982]
Inhibitors (-) in Pseudomonas aeruginosa: ATP [Abdelala 1982]
KM in Pseudomonas aeruginosa: cooperativity at low ADP concentrations [Abdelala 1982]; comparison of carbamate kinases and carbamoyl phosphate synthases [Rubio 1995]
Subunits in Pseudomonas aeruginosa: dimer (2 * 37000, SDS-PAGE) [Abdelala 1982]
Molecular weight in Pseudomonas aeruginosa: 37000 Da (2 * 37000, SDS-PAGE) [Abdelala 1982]; 74000 Da (sucrose density gradient centrifugation) [Abdelala 1982]
pH optimum in Pseudomonas aeruginosa: activity in HEPES buffer is twice that in potassium citrate buffer at pH 6.0 [Abdelala 1982]; 7 [Abdelala 1982]
pH range in Pseudomonas aeruginosa: 5-8 (pH 5.0: about 50% of maximum activity, pH 8.0: about 60% of maximum activity) [Abdelala 1982]
Cloning in Pseudomonas aeruginosa: comparison of carbamate kinases and carbamoyl phosphate synthases [Rubio 1995]

Protein in Serratia marcescens: studied in [Raijman 1973]
Reaction and mechanism in Serratia marcescens: ATP + NH3 + hydrogencarbonate = ADP + carbamoyl phosphate + H2O (mechanism) [Raijman 1973]
Natural substrates and products in Serratia marcescens: physiological role [Raijman 1973]
Substrates and products in Serratia marcescens: ADP + carbamoyl phosphate <=> ATP + NH3 + CO2 [Raijman 1973]; ATP + NH3 + CO2 <=> ADP + carbamoyl phosphate (reaction proceeds more readily in direction of ATP synthesis) [Raijman 1973]; some carbamate kinases also utilize acetate [Raijman 1973]
Cofactors in Serratia marcescens: biotin is not involved in reaction system [Raijman 1973]
Metals and ions in Serratia marcescens: Bivalent cation (required, Mg2+ is the most commonly used, enzyme from Streptococcus lactis is also fully active with Mn2+ and less so with Fe2+ and Co2+) [Raijman 1973]; Co2+ (bivalent cation required, Mg2+ is the most commonly used, enzyme from Streptococcus lactis is also fully active with Mn2+ and less so with Fe2+ and Co2+) [Raijman 1973]; Fe2+ (bivalent cation required, Mg2+ is the most commonly used, enzyme from Streptococcus lactis is also fully active with Mn2+ and less so with Fe2+ and Co2+) [Raijman 1973]; Mg2+ (bivalent cation required, Mg2+ is the most commonly used, enzyme from Streptococcus lactis is also fully active with Mn2+ and less so with Fe2+ and Co2+) [Raijman 1973]; Mn2+ (bivalent cation required, Mg2+ is the most commonly used, enzyme from Streptococcus lactis is also fully active with Mn2+ and less so with Fe2+ and Co2+) [Raijman 1973]
Specific activity in Serratia marcescens: assay for forward and reverse reaction [Raijman 1973]; 3100 µmol/min/mg [Raijman 1973]
Stability in Serratia marcescens: unstable in dilute solutions, even at very low temperatures [Raijman 1973]

Protein in Lathyrus sativus: enzyme has inherent activities of agmatine iminohydrolase, putrescine transcarbamylase, ornithine transcarbamylase and carbamate kinase [Srivenugopal 1981]
Natural substrates and products in Lathyrus sativus: ATP + NH3 + CO2 <=> ADP + carbamoyl phosphate (multifunctional enzyme, involved in biosynthesis of putrescine) [Srivenugopal 1981]
Substrates and products in Lathyrus sativus: ADP + carbamoyl phosphate <=> ATP + NH3 + CO2 [Srivenugopal 1981]; ATP + NH3 + CO2 <=> ADP + carbamoyl phosphate [Srivenugopal 1981]
Source tissue in Lathyrus sativus: seedling [Srivenugopal 1981]
Stability in Lathyrus sativus: all the component activities associated with putrescine synthase are stabilized in dilute solutions, 0.05 mg of protein per ml, for about 3-4 h at 37°C by 0.250 mg/ml bovine serum albumin [Srivenugopal 1981]; prolonged dialysis and freeze-thawing, loss of activity [Srivenugopal 1981]; purified enzyme is highly unstable even in presence of glycerol, dithiothreitol and Mg2+ [Srivenugopal 1981]
Storage in Lathyrus sativus: 4°C, 48 h, complete loss of activity [Srivenugopal 1981]
Purification in Lathyrus sativus: enzyme has inherent activities of agmatine iminohydrolase, putrescine transcarbamylase, ornithine transcarbamylase and carbamate kinase [Srivenugopal 1981]
Names used in Lathyrus sativus: putrescine synthase (enzyme has inherent activities of agmatine iminohydrolase, putrescine transcarbamylase, ornithinetranscarbamylase and carbamate kinase) [Srivenugopal 1981]

Protein in Thermococcus barophilus: TERMP_01794 (F0LK57) [Hennessy 2018]
Natural substrates and products in Thermococcus barophilus: ATP + carbamate <=> ADP + carbamoyl phosphate [Hennessy 2018]
Metals and ions in Thermococcus barophilus: Mg2+ (10 mM used in assay conditions) [Hennessy 2018]
Subunits in Thermococcus barophilus: x * about 35000, SDS-PAGE [Hennessy 2018]
pH range in Thermococcus barophilus: 9.4-11.4 (the enzyme shows high activity between pH 9.4 and 11.4) [Hennessy 2018]
Temperature optimum in Thermococcus barophilus: 80 °C [Hennessy 2018]
Thermal stability in Thermococcus barophilus: 40 °C (there is no measurable change in catalysis after incubation at 40°C for 60 h) [Hennessy 2018]
Storage in Thermococcus barophilus: 4°C, purified enzyme, 6 months, no loss of activity [Hennessy 2018]
Cloning in Thermococcus barophilus: expressed in Escherichia coli BL21(DE3) cells [Hennessy 2018]
Purification in Thermococcus barophilus: Ni-affinity column chromatography [Hennessy 2018]

Protein in Fervidobacterium nodosum: Fnod_1788 (A7HNY8) [Hennessy 2018]
Natural substrates and products in Fervidobacterium nodosum: ATP + carbamate <=> ADP + carbamoyl phosphate [Hennessy 2018]
Metals and ions in Fervidobacterium nodosum: Mg2+ (10 mM used in assay conditions) [Hennessy 2018]
Subunits in Fervidobacterium nodosum: x * about 35000, SDS-PAGE [Hennessy 2018]
pH optimum in Fervidobacterium nodosum: 9.9 [Hennessy 2018]
Temperature optimum in Fervidobacterium nodosum: 40 °C [Hennessy 2018]
Thermal stability in Fervidobacterium nodosum: 40 °C (the enzyme is inactivated after incubation at 40°C for 60 h) [Hennessy 2018]
Cloning in Fervidobacterium nodosum: expressed in Escherichia coli BL21(DE3) cells [Hennessy 2018]
Purification in Fervidobacterium nodosum: Ni-affinity column chromatography [Hennessy 2018]

Protein in Thermococcus sibiricus: TSIB_1834 (C6A5J0) [Hennessy 2018]
Natural substrates and products in Thermococcus sibiricus: ATP + carbamate <=> ADP + carbamoyl phosphate [Hennessy 2018]
Metals and ions in Thermococcus sibiricus: Mg2+ (10 mM used in assay conditions) [Hennessy 2018]
Subunits in Thermococcus sibiricus: x * about 45000, SDS-PAGE [Hennessy 2018]
pH range in Thermococcus sibiricus: 9.4-11.4 (the enzyme shows high activity between pH 9.4 and 11.4) [Hennessy 2018]
Temperature optimum in Thermococcus sibiricus: 80 °C [Hennessy 2018]
Thermal stability in Thermococcus sibiricus: 40 °C (there is no measurable change in catalysis after incubation at 40°C for 60 h) [Hennessy 2018]
Cloning in Thermococcus sibiricus: expressed in Escherichia coli BL21(DE3) cells [Hennessy 2018]
Purification in Thermococcus sibiricus: Ni-affinity column chromatography [Hennessy 2018]

Protein in Thermosipho melanesiensis: Tmel_1927 (A6LPA8) [Hennessy 2018]
Natural substrates and products in Thermosipho melanesiensis: ATP + carbamate <=> ADP + carbamoyl phosphate [Hennessy 2018]
Metals and ions in Thermosipho melanesiensis: Mg2+ (10 mM used in assay conditions) [Hennessy 2018]
Subunits in Thermosipho melanesiensis: x * about 35000, SDS-PAGE [Hennessy 2018]
Temperature optimum in Thermosipho melanesiensis: 80 °C [Hennessy 2018]
Thermal stability in Thermosipho melanesiensis: 40 °C (there is no measurable change in catalysis after incubation at 40°C for 60 h) [Hennessy 2018]
Cloning in Thermosipho melanesiensis: expressed in Escherichia coli BL21(DE3) cells [Hennessy 2018]
Purification in Thermosipho melanesiensis: Ni-affinity column chromatography [Hennessy 2018]

Protein in Enterococcus faecalis D10: D10 [Raijman 1973, Wang 1972]
Natural substrates and products in Enterococcus faecalis D10: physiological role [Raijman 1973]
Substrates and products in Enterococcus faecalis D10: ADP + carbamoyl phosphate <=> ATP + NH3 + CO2 [Raijman 1973]; ATP + NH3 + acetate -> ADP + ? [Raijman 1973]; ATP + NH3 + CO2 <=> ADP + carbamoyl phosphate (reaction proceeds more readily in direction of ATP synthesis) [Raijman 1973]; some carbamate kinases also utilize acetate [Raijman 1973]; ATP + NH3 + CO2 -> ADP + carbamoyl phosphate [Wang 1972]

Protein in Rattus norvegicus: studied in [Jones 1955]
Substrates and products in Rattus norvegicus: ADP + carbamoyl phosphate <=> ATP + NH3 + CO2 [Jones 1955]; ATP + NH3 + CO2 <=> ADP + carbamoyl phosphate [Jones 1955]
Localisation in Rattus norvegicus: mitochondrion [Jones 1955]
Source tissue in Rattus norvegicus: liver [Jones 1955]

Protein in Enterococcus faecalis ATCC 700802: SD10 strain [Llacer 2007]; arcC1 (P0A2X7) [Hennessy 2018, Shi 2018]
Natural substrates and products in Enterococcus faecalis ATCC 700802: ATP + carbamate <=> ADP + carbamoyl phosphate [Hennessy 2018]; ADP + carbamoyl phosphate <=> ATP + carbamate [Shi 2018]

Protein in Cryptobacterium curtum: strain ATCC 700683 [Uematsu 2006]
Substrates and products in Cryptobacterium curtum: ADP + carbamoyl phosphate -> ATP + NH3 + CO2 [Uematsu 2006]
Specific activity in Cryptobacterium curtum: 1.4 µmol/min/mg [Uematsu 2006]
Application in Cryptobacterium curtum: degradation (arginine is metabolized by the arginine deiminase pathway) [Uematsu 2006]

Protein in Slackia exigua: strain ATCC 700122 [Uematsu 2006]
Substrates and products in Slackia exigua: ADP + carbamoyl phosphate -> ATP + NH3 + CO2 [Uematsu 2006]
Specific activity in Slackia exigua: 4.14 µmol/min/mg [Uematsu 2006]
Application in Slackia exigua: degradation (arginine is metabolized by the arginine deiminase pathway) [Uematsu 2006]

Protein in Toxoplasma gondii: studied in [Cook 2007]
Natural substrates and products in Toxoplasma gondii: ADP + carbamoyl phosphate -> ATP + NH3 + CO2 (The parasite actively transports arginine and ornithine, which are converted via the arginine dihydrolase pathway to citrulline and carbamoyl phosphate, resulting in the formation of ATP via carbamate kinase) [Cook 2007]
Specific activity in Toxoplasma gondii: 980 µmol/min/mg (carbamate kinase is determined in incubations containing 1 mM ADP, 20 mM MgSO4, 0.15 mM luciferin, 1 mg firefly lantern extract, and 1 mM carbamoyl phosphate, in 50 mM potassium phosphate buffer, pH 7.6, ATP formation is determined by monitoring the luminescence using a photomultiplier tube) [Cook 2007]
Names used in Toxoplasma gondii: carbamate kinase [Cook 2007]

Protein in Lentilactobacillus buchneri NCDO110: NCDO110 [Manca de Nadra 1986]
Substrates and products in Lentilactobacillus buchneri NCDO110: ADP + carbamoyl phosphate -> ATP + carbamate [Manca de Nadra 1986]; ATP + NH3 + CO2 -> ADP + carbamoyl phosphate [Manca de Nadra 1986]

Protein in Streptococcus suis: studied in [Jing 2008]
Names used in Streptococcus suis: carbamate kinase [Jing 2008]
Organism in Streptococcus suis: serotype 2 [Jing 2008]

Protein in Toxoplasma gondii RH: studied in [Cook 2007]
Natural substrates and products in Toxoplasma gondii RH: ADP + carbamoyl phosphate -> ATP + NH3 + CO2 (The parasite actively transports arginine and ornithine, which are converted via the arginine dihydrolase pathway to citrulline and carbamoyl phosphate, resulting in the formation of ATP via carbamate kinase) [Cook 2007]

Protein in Fervidobacterium nodosum ATCC 35602: Fnod_1788 (A7HNY8) [Hennessy 2018]
Natural substrates and products in Fervidobacterium nodosum ATCC 35602: ATP + carbamate <=> ADP + carbamoyl phosphate [Hennessy 2018]

Protein in Pyrococcus furiosus ATCC 43587: cpkA (P95474) [Hennessy 2018, Shi 2018]
Natural substrates and products in Pyrococcus furiosus ATCC 43587: ATP + carbamate <=> ADP + carbamoyl phosphate [Hennessy 2018, Shi 2018]

Protein in Thermococcus barophilus DSM 11836: TERMP_01794 (F0LK57) [Hennessy 2018]
Natural substrates and products in Thermococcus barophilus DSM 11836: ATP + carbamate <=> ADP + carbamoyl phosphate [Hennessy 2018]

Protein in Thermococcus sibiricus DSM 12597: TSIB_1834 (C6A5J0) [Hennessy 2018]
Natural substrates and products in Thermococcus sibiricus DSM 12597: ATP + carbamate <=> ADP + carbamoyl phosphate [Hennessy 2018]

Protein in Thermosipho melanesiensis DSM 120209: Tmel_1927 (A6LPA8) [Hennessy 2018]
Natural substrates and products in Thermosipho melanesiensis DSM 120209: ATP + carbamate <=> ADP + carbamoyl phosphate [Hennessy 2018]

Protein in no activity in Homo sapiens: studied in [Lim 2013]

Protein in no activity in Clostridium tetani: studied in [Hennessy 2018]

References:
[Srivenugopal 1981] Srivenugopal, K.S.; Adiga, P.R. Enzymic conversion of agmatine to putrescine in Lathyrus sativus seedlings. Purification and properties of a multifunctional enzyme (putrescine synthase) (1981), J. Biol. Chem., 256, 9532-9541.
[Jones 1955] Jones, M.E.; Spector, L.; Lipman, F. Carbamyl phosphate, the carbamyl donor in enzymatic citrulline synthesis (1955), J. Am. Chem. Soc., 77, 819-820.
[Raijman 1973] Raijman, L.; Jones, M.E. Carbamate kinase (1973), The Enzymes,3rd Ed. (Boyer,P. D. ,ed. ), 9, 97-119.
[Manca de Nadra 1986] Manca de Nadra, M.C.; Nadra Chaud, C.A.; Pesce de Ruiz Holgado, A.; Oliver, G. Carbamate kinase of Lactobacillus buchneri NCDO110. I. Purification and properties (1986), Biotechnol. Appl. Biochem., 8, 46-52.
[Wang 1972] Wang, T.T.; Bishop, S.H.; Himoe, A. Detection of carbamate as a product of the carbamate kinase-catalyzed reaction by stopped flow spectrophotometry (1972), J. Biol. Chem., 247, 4437-4440.
[Abdelala 1982] Abdelala, A.T.; Bibb, W.F.; Nainan, O. Carbamate kinase from Pseudomonas aeruginosa: purification, characterization, physiological role, and regulation (1982), J. Bacteriol., 151, 1411-1419.
[Rubio 1995] Rubio, V.; Cervera, J. The carbamoyl-phosphate synthase family and carbamate kinase: structure-function studies (1995), Biochem. Soc. Trans., 23, 879-883.
[Llacer 2007] Llacer, J.L.; Polo, L.M.; Tavarez, S.; Alarcon, B.; Hilario, R.; Rubio, V. The gene cluster for agmatine catabolism of Enterococcus faecalis: study of recombinant putrescine transcarbamylase and agmatine deiminase and a snapshot of agmatine deiminase catalyzing its reaction (2007), J. Bacteriol., 189, 1254-1265.
[Uematsu 2006] Uematsu, H.; Sato, N.; Djais, A.; Hoshino, E. Degradation of arginine by Slackia exigua ATCC 700122 and Cryptobacterium curtum ATCC 700683 (2006), Oral Microbiol. Immunol., 21, 381-384.
[Cook 2007] Cook, T.; Roos, D.; Morada, M.; Zhu, G.; Keithly, J.S.; Feagin, J.E.; Wu, G.; Yarlett, N. Divergent polyamine metabolism in the Apicomplexa (2007), Microbiology, 153, 1123-1130.
[Jing 2008] Jing, H.B.; Yuan, J.; Wang, J.; Yuan, Y.; Zhu, L.; Liu, X.K.; Zheng, Y.L.; Wei, K.H.; Zhang, X.M.; Geng, H.R.; Duan, Q.; Feng, S.Z.; Yang, R.F.; Cao, W.C.; Wang, H.L.; Jiang, Y.Q. Proteome analysis of Streptococcus suis serotype 2 (2008), Proteomics, 8, 333-349.
[Lim 2013] Lim, K.; Kulakova, L.; Galkin, A.; Herzberg, O. Crystal structures of carbamate kinase from Giardia lamblia bound with citric acid and AMP-PNP (2013), PLoS ONE, 8, e64004.
[Hennessy 2018] Hennessy, J.E.; Latter, M.J.; Fazelinejad, S.; Philbrook, A.; Bartkus, D.M.; Kim, H.K.; Onagi, H.; Oakeshott, J.G.; Scott, C.; Alissandratos, A.; Easton, C.J. Hyperthermophilic carbamate kinase stability and anabolic in vitro activity at alkaline pH (2018), Appl. Environ. Microbiol., 84, e02250-17 .
[Shi 2018] Shi, D.; Caldovic, L.; Tuchman, M. Sources and fates of carbamyl phosphate a labile energy-rich molecule with multiple facets (2018), Biology, 7, 34 .